# CLK4
Organism: Homo sapiens
Identifier: Q9HAZ1
Protein name: Dual specificity protein kinase CLK4

Regulation collected from pathway and interaction resources:
- AR (Androgen receptor) regulates transcription of CLK4 [HTRIdb; PMID 20610535]
- FOXP3 (Forkhead box protein P3) regulates transcription of CLK4 [HTRIdb; PMID 20554955]
- Small molecules without a cited paper, each acts on CLK4: 176870, 25141092, 5291, 5330286 [CancerDrugsDB]
- Binding partners, no direction known: KRTAP10-7 [HuRI, IntAct; PMID 25416956, 32296183]

Intercellular roles and location: intracellular, receptor